Curated chemical-gene interactions, Comparative Toxicogenomics Database
Organism: Homo sapiens

The compound results in decreased activity of protein:
- ECE1 (PMID 10669576)

Compound: CGS 34043 (MeSH C404931)
